inositol-tetrakisphosphate 5-kinase
EC 2.7.1.140
Class: Transferases > Transferring phosphorus-containing groups > Phosphotransferases with an alcohol group as acceptor
Systematic name: ATP:1D-myo-inositol-1,3,4,6-tetrakisphosphate 5-phosphotransferase
Also called: 1D-myo-inositol-tetrakisphosphate 5-kinase

## Reaction
ATP + 1D-myo-inositol 1,3,4,6-tetrakisphosphate = ADP + 1D-myo-inositol 1,3,4,5,6-pentakisphosphate

## Reactions in KEGG
ATP + 1D-myo-Inositol 1,3,4,6-tetrakisphosphate <=> ADP + 1D-myo-Inositol 1,3,4,5,6-pentakisphosphate (R03478)

## Substrates
ATP; 1D-myo-inositol 1,3,4,6-tetrakisphosphate

## Products
ADP; 1D-myo-inositol 1,3,4,5,6-pentakisphosphate

## Pathways
Inositol phosphate metabolism (map00562)
Metabolic pathways (map01100)

## Comment
The enzyme from plants and yeast can also use Ins(1,2,3,4,6)P5 as a substrate [2].

## Orthologs
inositol-polyphosphate multikinase (IPMK, IPK2, K00915): human IPMK; budding yeast ARG82; Arabidopsis IPK2a, IPK2BETA

## History
EC 2.7.1.140 created 1992

## References
Shears SB. The pathway of myo-inositol 1,3,4-trisphosphate phosphorylation in liver. Identification of myo-inositol 1,3,4-trisphosphate 6-kinase, myo-inositol 1,3,4-trisphosphate 5-kinase, and myo-inositol 1,3,4,6-tetrakisphosphate 5-kinase. J Biol Chem 264:19879-86 (1989) PMID:2584198
Stevenson-Paulik J et al. Molecular and biochemical characterization of two plant inositol polyphosphate 6-/3-/5-kinases. J Biol Chem 277:42711-8 (2002) PMID:12226109
